# LCN2
Type: protein
Organism: Homo sapiens
Identifier: P80188
Protein name: Neutrophil gelatinase-associated lipocalin

Curated causal relations that act on it:
NFAT5 (Nuclear factor of activated T-cells 5) increases the expression of LCN2 by transcriptional regulation.
  Evidence (PMID 22266867; Homo sapiens, MDA-MB-231 cell; done): As expected, the depletion of NFAT5 decreased the S100A4 and LCN2 mRNA levels (Figure 3a). In addition, chromatin immunoprecipitation (ChIP) assay using NFAT5 antibody indicated that NFAT5 was bound to the S100A4 and LCN2 promoters (Figure 3b, Supplementary Figure S3), as expected (Chen et al., 2009).

NfKb-p65/p50 (complex: NFKB1, RELA) increases the expression of LCN2 by transcriptional regulation (indirect).
  Evidence (PMID 15536164; Homo sapiens): Biglycan, NGAL, and MMP-9 are transcriptionally up-regulated by NF-kappaB, a transcription factor that is activated in FAP nerves and SG.

hsa-miR-138-5p (microRNA) destabilizes LCN2 by post transcriptional regulation.
  Evidence (PMID 39794698; Rattus norvegicus, PC-12 cell): Rat hippocampal tissues were collected and analyzed for inflammatory factor concentration and miR-138-5p expression using ELISA and qRT-PCR, respectively, and the targeting link between miR-138-5p and LCN2 was verified by dual luciferase reporter.